Caption: Schematic of proposed model. A) During AD pathogenesis, Aβ directly interacts with VEGFR2, blocking the ability of VEGF to bind to VEGFR2, disrupting signaling. The complete Aβ/VEGFR2 pathway is currently unknown. B) DV directly binds both VEGFR2 and the α5β1 integrin, increasing tube-like structure formation in brain endothelial cells by increasing VEGF secretion and VEGFR2 expression, creating a proangiogenic positive feedback loop. When α5 expression is reduced, DV is unable to induce VEGF secretion and thus is unable to rescue Aβ’s reduction in the formation of tube-like structures. DV signals through α5β1 in MBECs to activate the Akt/ERK mitogen activated pathway. VEGF/VEGFR2 can signal through the same pathway, inducing the expression of VEGF. We propose that DV prevents Aβ from binding to VEGFR2 by directly binding to VEGFR2 itself and/or by increasing the VEGF amount to a level where it can outcompete with Aβ for receptor binding and subsequently induce an angiogenic signal.
Paper: Perlecan Domain V Inhibits Amyloid-β Induced Brain Endothelial Cell Toxicity and Restores Angiogenic Function. Christi Parham, et al. J Alzheimers Dis. ;38(2):415-423. PMC3996518, F5
Pathway figure: Proposed model
